Gata1: innate immunity interactions
Curated in InnateDB. Organism: Mus musculus.

Gata1 interacts with Cebpe (physical association). chromatin immunoprecipitation assay, eosinophil, peripheral blood, PMID 15016648
Gata1 interacts with Cpa3 (physical association; Cpa3 dna). unspecified method, PMID 1744088; chromatin immunoprecipitation assay, stem cell, embryonic stem cell line, PMID 20065294
Gata1 interacts with Il9 (transcriptional regulation; Il9 dna). chromatin immunoprecipitation assay, mast cell, bone marrow, PMID 16650898
Gata1 interacts with Med1 (physical association). pull down, PMID 11724781
Gata1 interacts with Ms4a2 (physical association; Ms4a2 dna). unspecified method, PMID 12496417; chromatin immunoprecipitation assay, stem cell, embryonic stem cell line, PMID 20065294
Gata1 interacts with Nfatc1 (physical association). anti tag coimmunoprecipitation, epithelial cell, embryonic kidney cell line, PMID 15229217
Gata1 interacts with Nfatc2 (physical association). anti tag coimmunoprecipitation, epithelial cell, embryonic kidney cell line, PMID 15229217
Gata1 interacts with Sfpi1 (physical association). coimmunoprecipitation, epithelial cell, embryonic kidney cell line, PMID 10364157
Gata1 interacts with Tal1 (physical association). chromatin immunoprecipitation assay, erythroid progenitor cell, erythroleukemia cell line, PMID 21474105
Gata1 interacts with Trim33 (physical association). chromatin immunoprecipitation assay, erythroid progenitor cell, erythroleukemia cell line, PMID 21474105
Gata1 physically associates with Gata1 (physical association). unspecified method, PMID 9514155; chromatin immunoprecipitation assay, eosinophil, peripheral blood, PMID 15016648
Gata1 physically interacts with Sfpi1 (physical interaction). pull down, PMID 10364157; two hybrid, PMID 20211142
Phosphorylation of Gata1 by Mapk1 (phosphorylation reaction; Mapk1 as enzyme, Gata1 as enzyme target). in-gel kinase assay, PMID 16650898